Enzyme: SKP1
Organism: Homo sapiens
Modification: ubiquitination
Protein name: S-phase kinase-associated protein 1

Substrates and sites (the sources may list a subunit or partner of the modifying enzyme):
DEK: Lys57 [SIGNOR; PMID 25278611]; Lys84 [SIGNOR; PMID 25278611]; Lys137 [SIGNOR; PMID 25278611]; Lys284 [SIGNOR; PMID 25278611]; Lys331 [SIGNOR; PMID 25278611]; Lys344 [SIGNOR; PMID 25278611]; Lys349 [SIGNOR; PMID 25278611]
NHEJ1: Thr181 [SIGNOR; PMID 25661488]
RAD51: Lys58 [SIGNOR; PMID 25585578]; Lys64 [SIGNOR; PMID 25585578]
XRCC4: Lys296 [SIGNOR; PMID 26774286]